# (+)-delta-Selinene
KEGG compound C19742

Properties:
  Formula: C15H24
  Exact mass: 204.1878
  Mol weight: 204.35

Reactions:
  trans,trans-Farnesyl diphosphate <=> (+)-delta-Selinene + Diphosphate (R09616, EC 4.2.3.76)

Pathways:
  Sesquiterpenoid and triterpenoid biosynthesis (map00909)

Classification:
  Lipids > PR  Prenol lipids > PR01 Isoprenoids > PR0103 C15 isoprenoids (sesquiterpenes) > PR010319 Eudesmane sesquiterpenoids
  Phytochemical compounds > Terpenoids > Sesquiterpenoids (C15) > Bisabolanes

Cross-references:
  PubChem: 135626209
  LIPIDMAPS: LMPR0103880003
  KNApSAcK: C00007634
